Lysosome and endoplasmic reticulum quality control pathways in Niemann-Pick type C disease
Lysosome and endoplasmic reticulum quality control pathways in Niemann-Pick type C disease. Mark L. Schultz, et al. Brain Res. ;1649(Pt B):181-188. PMC5542880, F1

NPC1 is a multipass transmembrane glycoprotein whose folding is facilitated by the calnexin/calreticulin machinery. Folding is also promoted by binding cholesterol or oxysterols at sites in the NTD and perhaps in more C-terminal regions, such as the sterol sensing domain (highlighted by grey oval). The natively folded protein traffics through the Golgi to late endosome/lysosomes, where it facilitates efflux of unesterified cholesterol. Both WT and NPC1-I1061T, a missense mutant that causes disease, are degraded by the proteasome if they fail to properly fold. While components of the ERAD pathway that participate in this process have not been defined, cytosolic machinery including Hsp70 and CHIP have been implicated in the clearance process. Ubiquitination of NPC1 occurs on three lysine resides (318, 792 and 1180) which face the cytosol. Also implicated in the clearance of misfolded multipass transmembrane proteins is ER-phagy. Through this pathway, membrane proteins in the ER are engulfed by pre-autophagosome structures (PAS), which subsequently form autophagosomes, fuse with lysosomes, and lead to substrate degradation in autolysosomes. The extent to which this pathway contributes to NPC1 degradation is currently unknown.

Candidate Homo sapiens genes, from OCR of the figure and alias matching: NPC1
